Drug: Lanthanum carbonate (USAN)
KEGG drug D04667
Also called: Lanthanum carbonate hydrate (JAN); Fosrenol (TN)

Properties
- Formula: 2La. (CO3)3. nH2O

Efficacy
- Antihyperphosphatemic

Interactions
- Drug interaction

Classification
- Anatomical Therapeutic Chemical (ATC) classification > V VARIOUS > V03 ALL OTHER THERAPEUTIC PRODUCTS > V03A ALL OTHER THERAPEUTIC PRODUCTS > V03AE Drugs for treatment of hyperkalemia and hyperphosphatemia > V03AE03 Lanthanum carbonate
- USP drug classification > Electrolytes/Minerals/Metals/Vitamins > Phosphate Binders > Lanthanum
- Therapeutic category of drugs in Japan > 2  Agents affecting individual organs > 21  Cardiovascular agents > 219  Miscellaneous > 2190  Miscellaneous
- New drug approvals in the USA [br08319.html] > New molecular entities and new therapeutic biological products
- New drug approvals in Japan [br08318.html] > Drugs with new active ingredients
- New drug approvals in the USA, Europe and Japan [br08328.html] > Approval dates by FDA, EMA and PMDA

Comment
- Treatment of hyperphosphataemia in patients with end stage renal disease
- Therapeutic category: 2190
- ATC code: V03AE03
- Product: D04667<JP/US>

Cross-references
- CAS: 54451-24-0
- PubChem: 47206507
- LigandBox: D04667
